Organism: Streptococcus pneumoniae (strain Hungary19A-6)

Sub-pathway: GMP from XMP (L-Gln route)
Step 1 of 1: GMP synthase [glutamine-hydrolyzing], gene guaA (SPH_1562), UniProt B1ICM9, EC 6.3.5.2
  XMP + L-glutamine + ATP + H2O = GMP + L-glutamate + AMP + diphosphate + 2 H(+) [RHEA:11680]
  Evidence for the pathway: by sequence model

Pathway: GMP biosynthesis (purine metabolism) in Streptococcus pneumoniae (strain Hungary19A-6).
